Drug: Estropipate (USP)
KEGG drug D00948
Also called: Piperazine estrone sulfate; Ogen (TN)

[Properties]
- Formula: C18H22O5S. C4H10N2
- Exact mass: 436.2032
- Mol weight: 436.57

[Efficacy]
- Antihypoestrogenism, Osteoporosis agent, Estrogen receptor agonist

[Targets]
- NR3A (ESR)

[Pathways of the targets]
- Estrogen signaling pathway (hsa04915)

[Metabolism]
- Enzyme: CYP3A4

[Class]
- Hormonal agent
- DG01986  Estrogen
- DG01584  Estrogen receptor agonist
- Metabolizing enzyme substrate
- DG01633  CYP3A/CYP3A4 substrate
- DG02913  CYP3A4 substrate

[Classification]
- Anatomical Therapeutic Chemical (ATC) classification > G GENITO URINARY SYSTEM AND SEX HORMONES > G03 SEX HORMONES AND MODULATORS OF THE GENITAL SYSTEM > G03C ESTROGENS > G03CA Natural and semisynthetic estrogens, plain > G03CA07 Estrone
- Anatomical Therapeutic Chemical (ATC) classification > G GENITO URINARY SYSTEM AND SEX HORMONES > G03 SEX HORMONES AND MODULATORS OF THE GENITAL SYSTEM > G03C ESTROGENS > G03CC Estrogens, combinations with other drugs > G03CC04 Estrone
- USP drug classification > Hormonal Agents, Stimulant/Replacement/Modifying (Sex Hormones/Modifiers) > Estrogens > Estropipate
- Drug groups > Hormonal agent > DG01986  Estrogen > DG00464  Estrone
- Drug groups > Hormonal agent > DG01584  Estrogen receptor agonist > DG00464  Estrone
- Drug groups > Metabolizing enzyme substrate > DG01633  CYP3A/CYP3A4 substrate > DG02913  CYP3A4 substrate > DG00464  Estrone
- Target-based classification of drugs > Nuclear receptors > Estrogen like receptors > Estrogen receptor > NR3A (ESR)
- Drug metabolizing enzymes and transporters [br08309.html] > Drug metabolizing enzymes

[Comment]
- Components: Estrone 3-sulfate, Piperazine
- ATC code: G03CA07 G03CC04
- Chemical structure group: DG00464

[Cross-references]
- CAS: 7280-37-7
- PubChem: 7848011
- LigandBox: D00948
- NIKKAJI: J220.353G
